# C2orf49
Organism: Homo sapiens
Identifier: Q9BVC5
Protein name: tRNA splicing ligase complex subunit 2

Regulation collected from pathway and interaction resources:
1. Signalling regulators without a cited paper, each acts on C2orf49: CDK2 [HPRD, PhosphoSite, iPTMnet, phosphoELM]
2. AR (Androgen receptor) regulates transcription of C2orf49 [HTRIdb; PMID 20610535]
3. ESR1 (Estrogen receptor) regulates transcription of C2orf49 [HTRIdb; PMID 18414489]
4. Phosphorylation at Ser193 by CDK2 [HPRD, PhosphoSite, phosphoELM]
5. Phosphorylation at Thr197 by CDK2 [HPRD, PhosphoSite, phosphoELM]
6. Phosphorylation at Thr198 by CDK2 [HPRD, PhosphoSite, phosphoELM]

Intercellular roles and location: intracellular